Relations between molecules in a Homo sapiens pathway from INOH.
These relations were computed from reaction records, so a cited paper may support only one of the underlying steps. Where INOH names a whole class, such as kinases, every member is listed, tested or not.

- Found in complexes with one another: APAF1, CASP9, CYCS [PMID 10692394, 11406413, 14681455, 14744432, 16200196, 16271896 and 3 more].

Genes (3): APAF1, CASP9, CYCS

Pathway: Caspase9 activation signaling ( Fas signaling pathway )